Mass spectrometry-based proteomic analysis of Homer2-interacting proteins in the mouse brain
A mass spectrometry-based proteomic analysis of Homer2-interacting proteins in the mouse brain. Scott P. Goulding, et al. J Proteomics. ;166:127-137. PMC5722633, Figure 4

Cartoon depiction of a neuronal post-synapse. Previously reported Homer2-interacting proteins that were significantly enriched in WT samples are colored green and novel proteins are colored orange. The majority of Homer2-interacting proteins are NMDAR subunits or part of the NMDAR signaling pathway (gray area). Homer2 is not included as an interacting protein because our co-IP experiments cannot differentiate Homer2 proteins directly bound by the antibody from Homer2 homomultimers. Literature references for the involvement of these proteins in the NMDAR signaling pathway are included in .

Possible Homo sapiens genes, matched automatically to the figure's text: SHANK1, BAIAP2, LRRC7, SHANK2, SHANK3, ANKS1B, HOMER1, SRCIN1, SYNGAP1, HOMER2, HOMER3, PITRM1
